Organism: Homo sapiens

Receptors in cell-cell communication lists:
- CLEC14A (C-type lectin domain family 14 member A): listed by Cellinker (via LIANA)

Ligand: AGER
Protein name: Advanced glycation end product-specific receptor